Ligand: SPARC
Organism: Homo sapiens
Protein name: SPARC

Receptors in cell-cell communication lists:
1. ENG (Endoglin): listed by Cellinker (via LIANA), ConnectomeDB2025, LIANA consensus, NicheNet v2; inferred from the human pair; PMID 21708981
2. FGFR1 (Fibroblast growth factor receptor 1): listed by Cellinker (via LIANA), LIANA consensus, NicheNet v2
3. LRP1 (Prolow-density lipoprotein receptor-related protein 1): listed by ConnectomeDB2025; PMID 36028175
4. PDGFA (Platelet-derived growth factor subunit A): listed by OmniPath ligrecextra; inhibition; PMID 1311092, 9692901
5. PDGFB (Platelet-derived growth factor subunit B): listed by OmniPath ligrecextra; inhibition; PMID 1311092, 9692901
6. PDGFC (Platelet-derived growth factor C): listed by OmniPath ligrecextra; inhibition
7. PDGFD (Platelet-derived growth factor D): listed by OmniPath ligrecextra; inhibition
8. STAB1 (Stabilin-1): listed by ConnectomeDB2025; PMID 16670288
9. VCAM1 (Vascular cell adhesion protein 1): listed by ConnectomeDB2025; PMID 17178915